Panx2 (MGI:MGI:1890615)
Organism: Mus musculus
Type: Gene Ontology causal activity model

Annotated activities:
- Panx2 acts causally upstream of or within response to ischemia [genetic interaction: PMID 22147915]
Other statements:
- Panx2 (located in cytoplasm) [direct assay: PMID 20086016]